Chrna6
Organism: Mus musculus
Protein name: Neuronal acetylcholine receptor subunit alpha-6

Ligands in cell-cell communication lists:
1. Slurp1 (Secreted Ly-6/uPAR-related protein 1): listed by CellChatDB v2, OmniPath ligrecextra; SLURP signalling; secreted signaling; KEGG: mmu04080
2. Slurp2 (Secreted Ly-6/uPAR domain-containing protein 2): listed by CellChatDB v2, OmniPath ligrecextra; SLURP signalling; secreted signaling; KEGG: mmu04080
3. Acetylcholine: listed by MEBOCOST; metabolite receptor
4. Ach (made or released through Chat+Slc18a3): listed by NeuronChatDB; Neurotransmitter